MNXR174542: Mg2+-ATPase

Reaction: H(+) (MNXM1) [side 1] + ADP (MNXM40333) [side 1] + 1-(9Z,12Z-octadecadienoyl)-2-(9Z-octadecenoyl)-sn-glycero-3-phosphocholine (MNXM7977) [side 2] + phosphate (MNXM9) [side 1] = ATP (MNXM3) [side 1] + 1-(9Z,12Z-octadecadienoyl)-2-(9Z-octadecenoyl)-sn-glycero-3-phosphocholine (MNXM7977) [side 1] + H2O (WATER) [side 1]
Mass and charge balanced. Transport between compartments.
Compounds:
- H(+) (MNXM1; mnx:PROTON), H, charge 1, SMILES [H+]
- ADP (MNXM40333; chebi:456216), C10H12N5O10P2, charge -3, SMILES NC1=NC=NC2=C1N=CN2[C@@H]1O[C@H](COP(=O)([O-])OP(=O)([O-])[O-])[C@@H](O)[C@H]1O
- 1-(9Z,12Z-octadecadienoyl)-2-(9Z-octadecenoyl)-sn-glycero-3-phosphocholine (MNXM7977; chebi:89597), C44H82NO8P, charge 0, SMILES CCCCC/C=C\C/C=C\CCCCCCCC(=O)OC[C@H](COP(=O)([O-])OCC[N+](C)(C)C)OC(=O)CCCCCCC/C=C\CCCCCCCC
- phosphate (MNXM9; chebi:43474), HO4P, charge -2, SMILES [H]OP(=O)([O-])[O-]
- ATP (MNXM3; chebi:30616), C10H12N5O13P3, charge -4, SMILES NC1=NC=NC2=C1N=CN2[C@@H]1O[C@H](COP(=O)([O-])OP(=O)([O-])OP(=O)([O-])[O-])[C@@H](O)[C@H]1O
- H2O (WATER; mnx:WATER), H2O, charge 0, SMILES [H]O[H]
EC numbers: 3.6.3.1 (Transferred entry: 7.6.2.1)

The same reaction in each source database:
- ModelSEED rxn18215 (Mg2+-ATPase; 3.6.3.1-RXN.ce.metaexp.CPD-8088_CPD-8088; ATP phosphohydrolase (phospholipid-flipping); aminophospholipid-transporting ATPase; flippase; phospholipid-translocating ATPase): H2O [inside] + ATP [inside] + 1-18:2-2-18:1-phosphatidylcholine [inside] = ADP [inside] + Phosphate [inside] + H+ [inside] + 1-18:2-2-18:1-phosphatidylcholine [outside]
